Complex: Multicomponent signaling complex, anti-CD40 stimulated (Birc2, Birc3, Cd40, Ikbkg, Map2k4, Map2k7, Map3k1, Traf2, Ube2n)
Species: Mus musculus
Database: CORUM
Description: With anti-CD40 as the immunoprecipitating antibody the complex included trace amounts of the MEKK1 substrates MKK4 and MKK7, furthermore it was shown that the amounts of most complex components declined between 10 and 30 min after stimulation. The results indicate that MAPK signaling, at least by CD40 and other TNFRs, follows a two-stage mechanism based on assembly of a multiprotein complex at the receptor that primes MAP3Ks for activation, but in which kinase activation is delayed until the complex is released to the cytoplasm.
Functions: MAPK cascade; B cell mediated immunity; B cell differentiation
Cell line: Splenic B cells
Purification: anti bait coimmunoprecipitation
Reference: PMID 18635759

Subunits (9):
- Birc2 (baculoviral IAP repeat-containing 2): Baculoviral IAP repeat-containing protein 2
- Birc3 (baculoviral IAP repeat-containing 3): Baculoviral IAP repeat-containing protein 3
- Cd40 (CD40 antigen): Tumor necrosis factor receptor superfamily member 5
- Ikbkg (inhibitor of kappaB kinase gamma): NF-kappa-B essential modulator
- Map2k4 (mitogen-activated protein kinase kinase 4): Dual specificity mitogen-activated protein kinase kinase 4
- Map2k7 (mitogen-activated protein kinase kinase 7): Dual specificity mitogen-activated protein kinase kinase 7
- Map3k1 (mitogen-activated protein kinase kinase kinase 1): Mitogen-activated protein kinase kinase kinase 1
- Traf2 (TNF receptor-associated factor 2): TNF receptor-associated factor 2
- Ube2n (ubiquitin-conjugating enzyme E2N): Ubiquitin-conjugating enzyme E2 N
